Category: A variety of tumor tissues
Organism: Homo sapiens
Source: UniProt tissue, tissue

Members (8):
1. ERBB2, GAGE1, GAGE2B, GAGE4, GAGE5, GAGE6, WDR45B, WIPI1